Phenacetin
Felis catus, Comparative Toxicogenomics Database, MeSH D010615

Interactions in context:
- CYP1A2 protein results in increased oxidation of Phenacetin (PMID 17097115)
